# Enterovirus genome polyprotein
KEGG ortholog K25281
Symbol: gp1

Pathways
  Viral genome structure (map03230)
  Virion - Enterovirus (map03263)

Functional classification
  KEGG Orthology (KO) > Brite Hierarchies > Viral protein families > Viral proteins
  Viral proteins > +ssRNA viruses > Enterovirus
  Virus entry [br03220.html] > Viral entry protein - non-protein receptor interactions

References
  Kitamura N et al. Primary structure, gene organization and polypeptide expression of poliovirus RNA. Nature 291:547-53 (1981) PMID:6264310
